BioModels BIOMD0000000906: Dubey2007 - A mathematical model for the effect of toxicant on the immune system (without toxicant effect) Model1

Organism: Homo sapiens
Publication: doi:10.1142/S0218339007002301

In this paper, a nonlinear mathematical model is proposed and analyzed to study the effect of environmental toxicant on the immune response of the body. Criteria for local stability, instability and global stability are obtained. It is shown that the immune response of the body decreases as the concentration of environmental toxicant increases, and certain criteria are obtained under which it settles down at its equilibrium level. In the absence of toxicant, an oscillatory behavior of immune system and pathogenic growth is observed. However, in the presence of toxicant, oscillatory behavior is not observed. These studies show that the toxicant may have a grave effect on our body’s defense mechanism. Keywords: Pathogen; Immune Response; Toxicant; Stability.

Compartments: compartment (size 1)

Species
- P: initial 1; NCIT:C14329
- I: initial 1; BTO:0005810
- M: initial 1

Reactions
1. increase in the amount of pathogenic micro-organism: (nothing) => P
   rate = compartment * Function_for_increase_in_the_amount_of_pathogenic_micro_organism(beta, P)
   NCIT:C25533
2. Decrease in the amount of pathogenic micro-organism: P => (nothing)
   modifier: I (raises the rate)
   rate = compartment * Function_for_decrease_in_the_amount_of_pathogenic_micro_organism(gamma, I, P, beta0)
3. Increase of appropriate immune response with respect to pathogen: (nothing) => I
   modifier: P (raises the rate)
   rate = compartment * Function_for_increase_in_the_immune_response(mu, b, I, P)
   NCIT:C25533
4. Reduction of immune response: I => (nothing)
   modifier: P (raises the rate)
   rate = compartment * Function_for_reduction_of_immune_response(a, I, n, gamma, P)
   NCIT:C157203
5. betterment of relative characteristics of the damaged part of the organ: (nothing) => M
   modifier: P (raises the rate)
   rate = compartment * Function_for_betterment_of_the_relative_characteristics_of_the_damaged_part_of_the_organ(alpha, P)
   NCIT:C25533
6. removal of relative characteristics of the damaged part of the organ: M => (nothing)
   rate = compartment * Function_for_decrease_in_the_relative_characteeristics_of_damaged_part_of_the_organ(alpha0, M)
   NCIT:C157203

Functions
- Function_for_betterment_of_the_relative_characteristics_of_the_damaged_part_of_the_organ(alpha, P) = alpha * P
- Function_for_increase_in_the_amount_of_pathogenic_micro_organism(beta, P) = beta * P
- Function_for_decrease_in_the_amount_of_pathogenic_micro_organism(gamma, I, P, beta0) = gamma * I * P + beta0 * P * P
- Function_for_increase_in_the_immune_response(mu, b, I, P) = mu + b * I * P
- Function_for_decrease_in_the_relative_characteeristics_of_damaged_part_of_the_organ(alpha0, M) = alpha0 * M
- Function_for_reduction_of_immune_response(a, I, n, gamma, P) = a * I + n * gamma * I * P

Parameters
beta = 0.9; gamma = 0.05; beta0 = 0.2; mu = 0.04; a = 0.8; b = 0.3; n = 0.1; alpha = 2.4; alpha0 = 0.1